Lipopolysaccharides (part 13 of 46)
Homo sapiens, Comparative Toxicogenomics Database, MeSH D008070

- S-(1,2-dichlorovinyl)cysteine inhibits the reaction [Lipopolysaccharides results in increased expression of FJX1 mRNA] (PMID 35811015)
- [S-(1,2-dichlorovinyl)cysteine affects the susceptibility to Lipopolysaccharides] which results in increased expression of FKBP1BP1 mRNA (PMID 35811015)
- Chlorpromazine inhibits the reaction [Lipopolysaccharides results in decreased expression of FKBP5 protein] (PMID 21034739)
- [S-(1,2-dichlorovinyl)cysteine affects the susceptibility to Lipopolysaccharides] which results in increased expression of FKBP5 mRNA (PMID 35811015)
- [S-(1,2-dichlorovinyl)cysteine affects the susceptibility to Lipopolysaccharides] which results in increased expression of FKTN mRNA (PMID 35811015)
- [NAT10 protein affects the susceptibility to Lipopolysaccharides] which affects the expression of FLNA mRNA (PMID 35877022)
- [NAT10 protein affects the susceptibility to Lipopolysaccharides] which affects the expression of FLNC mRNA (PMID 35877022)
- [S-(1,2-dichlorovinyl)cysteine affects the susceptibility to Lipopolysaccharides] which results in increased expression of FLNC mRNA (PMID 35811015)
- [S-(1,2-dichlorovinyl)cysteine co-treated with Lipopolysaccharides] results in increased expression of FLNC mRNA (PMID 35811015)
- [S-(1,2-dichlorovinyl)cysteine affects the susceptibility to Lipopolysaccharides] which results in increased expression of FLNC-AS1 mRNA (PMID 35811015)
- [S-(1,2-dichlorovinyl)cysteine co-treated with Lipopolysaccharides] results in increased expression of FLNC-AS1 mRNA (PMID 35811015)
- [S-(1,2-dichlorovinyl)cysteine affects the susceptibility to Lipopolysaccharides] which results in increased expression of FLT1 mRNA (PMID 35811015)
- [S-(1,2-dichlorovinyl)cysteine affects the susceptibility to Lipopolysaccharides] which results in increased expression of FLVCR2 mRNA (PMID 35811015)
- [S-(1,2-dichlorovinyl)cysteine affects the susceptibility to Lipopolysaccharides] which results in increased expression of FMN1 mRNA (PMID 35811015)
- [usnic acid co-treated with Lipopolysaccharides] results in decreased expression of FMO1 mRNA (PMID 22777745)
- atractylodin inhibits the reaction [Lipopolysaccharides results in increased expression of FN1 mRNA] (PMID 34152691)
- atractylodin inhibits the reaction [Lipopolysaccharides results in increased expression of FN1 protein] (PMID 34152691)
- atractylodin promotes the reaction [pyrrolidine dithiocarbamic acid inhibits the reaction [Lipopolysaccharides results in increased expression of FN1 mRNA]] (PMID 34152691)
- atractylodin promotes the reaction [pyrrolidine dithiocarbamic acid inhibits the reaction [Lipopolysaccharides results in increased expression of FN1 protein]] (PMID 34152691)
- Indomethacin inhibits the reaction [Lipopolysaccharides results in increased secretion of FN1 protein] (PMID 16320596)
- Plant Extracts affects the reaction [Lipopolysaccharides affects the expression of FN1 mRNA] (PMID 28070326)
- pyrrolidine dithiocarbamic acid inhibits the reaction [Lipopolysaccharides results in increased expression of FN1 mRNA] (PMID 34152691)
- pyrrolidine dithiocarbamic acid inhibits the reaction [Lipopolysaccharides results in increased expression of FN1 protein] (PMID 34152691)
- pyrrolidine dithiocarbamic acid promotes the reaction [atractylodin inhibits the reaction [Lipopolysaccharides results in increased expression of FN1 mRNA]] (PMID 34152691)
- pyrrolidine dithiocarbamic acid promotes the reaction [atractylodin inhibits the reaction [Lipopolysaccharides results in increased expression of FN1 protein]] (PMID 34152691)
- [S-(1,2-dichlorovinyl)cysteine affects the susceptibility to Lipopolysaccharides] which results in increased expression of FN1 mRNA (PMID 35811015)
- [S-(1,2-dichlorovinyl)cysteine co-treated with Lipopolysaccharides] results in decreased expression of FN1 mRNA (PMID 35811015)
- [S-(1,2-dichlorovinyl)cysteine affects the susceptibility to Lipopolysaccharides] which results in increased expression of FN3K mRNA (PMID 35811015)
- [S-(1,2-dichlorovinyl)cysteine affects the susceptibility to Lipopolysaccharides] which results in increased expression of FNDC1 mRNA (PMID 35811015)
- [Lipopolysaccharides co-treated with Resveratrol] results in decreased expression of FNDC3B mRNA (PMID 26667767)
- [S-(1,2-dichlorovinyl)cysteine affects the susceptibility to Lipopolysaccharides] which results in increased expression of FNDC5 mRNA (PMID 35811015)
- [S-(1,2-dichlorovinyl)cysteine affects the susceptibility to Lipopolysaccharides] which results in increased expression of FNDC7 mRNA (PMID 35811015)
- ebselen inhibits the reaction [Lipopolysaccharides affects the localization of and affects the activity of FOS protein] (PMID 14572605)
- eupafolin inhibits the reaction [Lipopolysaccharides results in increased phosphorylation of FOS protein] (PMID 24967690)
- [Glucose co-treated with Lipopolysaccharides] results in increased expression of FOS protein (PMID 18180316)
- GW 506033X inhibits the reaction [Lipopolysaccharides promotes the reaction [TNFSF11 protein results in increased expression of FOS protein]] (PMID 27718290)
- Lipopolysaccharides affects the localization of and affects the activity of FOS protein (PMID 14572605)
- [Lipopolysaccharides co-treated with Tetradecanoylphorbol Acetate] results in increased expression of FOS mRNA (PMID 9122163)
- Lipopolysaccharides promotes the reaction [TNFSF11 protein results in increased expression of FOS protein] (PMID 27718290)
- pyrazolanthrone inhibits the reaction [Lipopolysaccharides results in increased phosphorylation of FOS protein] (PMID 24967690)
- [S-(1,2-dichlorovinyl)cysteine affects the susceptibility to Lipopolysaccharides] which results in increased expression of FOS mRNA (PMID 35811015)
- Selenocysteine inhibits the reaction [Lipopolysaccharides affects the localization of and affects the activity of FOS protein] (PMID 14572605)
- Selenomethionine inhibits the reaction [Lipopolysaccharides affects the localization of and affects the activity of FOS protein] (PMID 14572605)
- [Lipopolysaccharides co-treated with Tetradecanoylphorbol Acetate] results in increased expression of FOSL1 mRNA (PMID 9122163)
- [NAT10 protein affects the susceptibility to Lipopolysaccharides] which affects the expression of FOSL1 mRNA (PMID 35877022)
- [S-(1,2-dichlorovinyl)cysteine affects the susceptibility to Lipopolysaccharides] which results in increased expression of FOSL1 mRNA (PMID 35811015)
- [S-(1,2-dichlorovinyl)cysteine affects the susceptibility to Lipopolysaccharides] which results in increased expression of FOSL1P1 mRNA (PMID 35811015)
- [S-(1,2-dichlorovinyl)cysteine co-treated with Lipopolysaccharides] results in increased expression of FOSL1P1 mRNA (PMID 35811015)
- [S-(1,2-dichlorovinyl)cysteine co-treated with Lipopolysaccharides] results in increased expression of FOXA1 mRNA (PMID 35811015)
- [S-(1,2-dichlorovinyl)cysteine affects the susceptibility to Lipopolysaccharides] which results in increased expression of FOXE1 mRNA (PMID 35811015)
- S-(1,2-dichlorovinyl)cysteine inhibits the reaction [Lipopolysaccharides results in increased expression of FOXF1 mRNA] (PMID 35811015)
- [S-(1,2-dichlorovinyl)cysteine affects the susceptibility to Lipopolysaccharides] which results in increased expression of FOXG1 mRNA (PMID 35811015)
- [S-(1,2-dichlorovinyl)cysteine affects the susceptibility to Lipopolysaccharides] which results in increased expression of FOXP4-AS1 mRNA (PMID 35811015)
- [S-(1,2-dichlorovinyl)cysteine affects the susceptibility to Lipopolysaccharides] which results in increased expression of FPR3 mRNA (PMID 35811015)
- [S-(1,2-dichlorovinyl)cysteine affects the susceptibility to Lipopolysaccharides] which results in increased expression of FRAT1 mRNA (PMID 35811015)
- [S-(1,2-dichlorovinyl)cysteine affects the susceptibility to Lipopolysaccharides] which results in increased expression of FRG2 mRNA (PMID 35811015)
- [S-(1,2-dichlorovinyl)cysteine co-treated with Lipopolysaccharides] results in decreased expression of FRG2 mRNA (PMID 35811015)
- [S-(1,2-dichlorovinyl)cysteine affects the susceptibility to Lipopolysaccharides] which results in increased expression of FRMD1 mRNA (PMID 35811015)
- [S-(1,2-dichlorovinyl)cysteine co-treated with Lipopolysaccharides] results in increased expression of FRMD1 mRNA (PMID 35811015)
- [S-(1,2-dichlorovinyl)cysteine co-treated with Lipopolysaccharides] results in decreased expression of FRMD4A mRNA (PMID 35811015)
- [S-(1,2-dichlorovinyl)cysteine co-treated with Lipopolysaccharides] results in decreased expression of FRMD4B mRNA (PMID 35811015)
- [S-(1,2-dichlorovinyl)cysteine affects the susceptibility to Lipopolysaccharides] which results in increased expression of FRMD7 mRNA (PMID 35811015)
- [S-(1,2-dichlorovinyl)cysteine co-treated with Lipopolysaccharides] results in increased expression of FRMD7 mRNA (PMID 35811015)
- FSCN1 mutant form inhibits the reaction [Lipopolysaccharides results in increased expression of IL6 protein] (PMID 22102721)
- FSCN1 mutant form inhibits the reaction [Lipopolysaccharides results in increased expression of TNF protein] (PMID 22102721)
- [NAT10 protein affects the susceptibility to Lipopolysaccharides] which affects the expression of FSCN1 mRNA (PMID 35877022)
- [S-(1,2-dichlorovinyl)cysteine affects the susceptibility to Lipopolysaccharides] which results in increased expression of FSD1L mRNA (PMID 35811015)
- [S-(1,2-dichlorovinyl)cysteine co-treated with Lipopolysaccharides] results in increased expression of FSD1L mRNA (PMID 35811015)
- S-(1,2-dichlorovinyl)cysteine inhibits the reaction [Lipopolysaccharides results in decreased expression of FSD2 mRNA] (PMID 35811015)
- Lipopolysaccharides inhibits the reaction [FSHB protein results in increased abundance of Progesterone] (PMID 19336472)
- U 0126 inhibits the reaction [Lipopolysaccharides inhibits the reaction [FSHB protein results in increased abundance of Progesterone]] (PMID 19336472)
- [S-(1,2-dichlorovinyl)cysteine affects the susceptibility to Lipopolysaccharides] which results in increased expression of FSTL3 mRNA (PMID 35811015)
- [S-(1,2-dichlorovinyl)cysteine co-treated with Lipopolysaccharides] results in increased expression of FSTL3 mRNA (PMID 35811015)
- [S-(1,2-dichlorovinyl)cysteine affects the susceptibility to Lipopolysaccharides] which results in increased expression of FSTL5 mRNA (PMID 35811015)
- [S-(1,2-dichlorovinyl)cysteine co-treated with Lipopolysaccharides] results in increased expression of FSTL5 mRNA (PMID 35811015)
- Tolterodine Tartrate inhibits the reaction [Lipopolysaccharides results in decreased expression of FTH1 protein] (PMID 37702107)
- [S-(1,2-dichlorovinyl)cysteine co-treated with Lipopolysaccharides] results in increased expression of FTH1P15 mRNA (PMID 35811015)
- [NAT10 protein affects the susceptibility to Lipopolysaccharides] which affects the expression of FTL mRNA (PMID 35877022)
- [NAT10 protein affects the susceptibility to Lipopolysaccharides] which affects the expression of FUBP1 mRNA (PMID 35877022)
- S-(1,2-dichlorovinyl)cysteine inhibits the reaction [Lipopolysaccharides results in increased expression of FUNDC2P4 mRNA] (PMID 35811015)
- [S-(1,2-dichlorovinyl)cysteine affects the susceptibility to Lipopolysaccharides] which results in increased expression of FUT7 mRNA (PMID 35811015)
- [S-(1,2-dichlorovinyl)cysteine co-treated with Lipopolysaccharides] results in decreased expression of FUT7 mRNA (PMID 35811015)
- [Acetaminophen co-treated with Lipopolysaccharides] results in decreased expression of FXN mRNA (PMID 31059760)
- [S-(1,2-dichlorovinyl)cysteine affects the susceptibility to Lipopolysaccharides] which results in increased expression of FXYD6 mRNA (PMID 35811015)
- [S-(1,2-dichlorovinyl)cysteine co-treated with Lipopolysaccharides] results in increased expression of FXYD6 mRNA (PMID 35811015)
- [S-(1,2-dichlorovinyl)cysteine affects the susceptibility to Lipopolysaccharides] which results in increased expression of FZD1 mRNA (PMID 35811015)
- [S-(1,2-dichlorovinyl)cysteine affects the susceptibility to Lipopolysaccharides] which results in increased expression of FZD2 mRNA (PMID 35811015)
- [S-(1,2-dichlorovinyl)cysteine affects the susceptibility to Lipopolysaccharides] which results in increased expression of FZD4 mRNA (PMID 35811015)
- [S-(1,2-dichlorovinyl)cysteine affects the susceptibility to Lipopolysaccharides] which results in increased expression of G0S2 mRNA (PMID 35811015)
- [S-(1,2-dichlorovinyl)cysteine co-treated with Lipopolysaccharides] results in decreased expression of GABBR2 mRNA (PMID 35811015)
- [S-(1,2-dichlorovinyl)cysteine affects the susceptibility to Lipopolysaccharides] which results in increased expression of GABRA4 mRNA (PMID 35811015)
- [S-(1,2-dichlorovinyl)cysteine co-treated with Lipopolysaccharides] results in decreased expression of GABRA4 mRNA (PMID 35811015)
- [S-(1,2-dichlorovinyl)cysteine affects the susceptibility to Lipopolysaccharides] which results in increased expression of GABRD mRNA (PMID 35811015)
- [S-(1,2-dichlorovinyl)cysteine co-treated with Lipopolysaccharides] results in decreased expression of GABRD mRNA (PMID 35811015)
- [S-(1,2-dichlorovinyl)cysteine affects the susceptibility to Lipopolysaccharides] which results in increased expression of GABRG2 mRNA (PMID 35811015)
- [S-(1,2-dichlorovinyl)cysteine co-treated with Lipopolysaccharides] results in decreased expression of GABRG2 mRNA (PMID 35811015)
- [NAT10 protein affects the susceptibility to Lipopolysaccharides] which affects the expression of GADD45A mRNA (PMID 35877022)
- Plant Extracts affects the reaction [Lipopolysaccharides affects the expression of GADD45A mRNA] (PMID 28070326)
- [S-(1,2-dichlorovinyl)cysteine affects the susceptibility to Lipopolysaccharides] which results in increased expression of GADD45B mRNA (PMID 35811015)
- [NAT10 protein affects the susceptibility to Lipopolysaccharides] which affects the expression of GADD45GIP1 mRNA (PMID 35877022)
- [S-(1,2-dichlorovinyl)cysteine affects the susceptibility to Lipopolysaccharides] which results in increased expression of GADL1 mRNA (PMID 35811015)
- [NAT10 protein affects the susceptibility to Lipopolysaccharides] which affects the expression of GAGE12J mRNA (PMID 35877022)
- [S-(1,2-dichlorovinyl)cysteine affects the susceptibility to Lipopolysaccharides] which results in increased expression of GAL3ST2 mRNA (PMID 35811015)
- [S-(1,2-dichlorovinyl)cysteine affects the susceptibility to Lipopolysaccharides] which results in increased expression of GAL3ST4 mRNA (PMID 35811015)
- [S-(1,2-dichlorovinyl)cysteine co-treated with Lipopolysaccharides] results in decreased expression of GAL3ST4 mRNA (PMID 35811015)
- [S-(1,2-dichlorovinyl)cysteine affects the susceptibility to Lipopolysaccharides] which results in increased expression of GALM mRNA (PMID 35811015)
- [S-(1,2-dichlorovinyl)cysteine co-treated with Lipopolysaccharides] results in decreased expression of GALM mRNA (PMID 35811015)
- [S-(1,2-dichlorovinyl)cysteine affects the susceptibility to Lipopolysaccharides] which results in increased expression of GALNT16 mRNA (PMID 35811015)
- [S-(1,2-dichlorovinyl)cysteine co-treated with Lipopolysaccharides] results in decreased expression of GALNT16 mRNA (PMID 35811015)
- [S-(1,2-dichlorovinyl)cysteine affects the susceptibility to Lipopolysaccharides] which results in increased expression of GALNT3 mRNA (PMID 35811015)
- [S-(1,2-dichlorovinyl)cysteine co-treated with Lipopolysaccharides] results in decreased expression of GALNT3 mRNA (PMID 35811015)
- [NAT10 protein affects the susceptibility to Lipopolysaccharides] which affects the expression of GAPDH mRNA (PMID 35877022)
- [S-(1,2-dichlorovinyl)cysteine affects the susceptibility to Lipopolysaccharides] which results in increased expression of GAPDHP22 mRNA (PMID 35811015)
- [S-(1,2-dichlorovinyl)cysteine affects the susceptibility to Lipopolysaccharides] which results in increased expression of GAPDHP36 mRNA (PMID 35811015)
- [S-(1,2-dichlorovinyl)cysteine co-treated with Lipopolysaccharides] results in increased expression of GAPDHP36 mRNA (PMID 35811015)
- [S-(1,2-dichlorovinyl)cysteine affects the susceptibility to Lipopolysaccharides] which results in increased expression of GAPDHP44 mRNA (PMID 35811015)
- [S-(1,2-dichlorovinyl)cysteine co-treated with Lipopolysaccharides] results in increased expression of GAPDHP44 mRNA (PMID 35811015)
- [S-(1,2-dichlorovinyl)cysteine affects the susceptibility to Lipopolysaccharides] which results in increased expression of GAPDHP75 mRNA (PMID 35811015)
- [S-(1,2-dichlorovinyl)cysteine co-treated with Lipopolysaccharides] results in increased expression of GAPDHP75 mRNA (PMID 35811015)
- [S-(1,2-dichlorovinyl)cysteine affects the susceptibility to Lipopolysaccharides] which results in increased expression of GAPT mRNA (PMID 35811015)
- [S-(1,2-dichlorovinyl)cysteine co-treated with Lipopolysaccharides] results in decreased expression of GAREM1 mRNA (PMID 35811015)
- [S-(1,2-dichlorovinyl)cysteine affects the susceptibility to Lipopolysaccharides] which results in increased expression of GARIN4 mRNA (PMID 35811015)
- [S-(1,2-dichlorovinyl)cysteine co-treated with Lipopolysaccharides] results in increased expression of GARIN4 mRNA (PMID 35811015)
- [Acetaminophen co-treated with Lipopolysaccharides] results in increased expression of GARS1 mRNA (PMID 31059760)
- [NAT10 protein affects the susceptibility to Lipopolysaccharides] which affects the expression of GAS5 mRNA (PMID 35877022)
- [S-(1,2-dichlorovinyl)cysteine affects the susceptibility to Lipopolysaccharides] which results in increased expression of GASK1A mRNA (PMID 35811015)
- [S-(1,2-dichlorovinyl)cysteine affects the susceptibility to Lipopolysaccharides] which results in increased expression of GATA5 mRNA (PMID 35811015)
- S-(1,2-dichlorovinyl)cysteine inhibits the reaction [Lipopolysaccharides results in increased expression of GATA6 mRNA] (PMID 35811015)
- [S-(1,2-dichlorovinyl)cysteine affects the susceptibility to Lipopolysaccharides] which results in increased expression of GBA3 mRNA (PMID 35811015)
- [S-(1,2-dichlorovinyl)cysteine co-treated with Lipopolysaccharides] results in increased expression of GBA3 mRNA (PMID 35811015)
- [S-(1,2-dichlorovinyl)cysteine co-treated with Lipopolysaccharides] results in decreased expression of GBGT1 mRNA (PMID 35811015)
- S-(1,2-dichlorovinyl)cysteine inhibits the reaction [Lipopolysaccharides results in increased expression of GBP1 mRNA] (PMID 35811015)
- S-(1,2-dichlorovinyl)cysteine inhibits the reaction [Lipopolysaccharides results in increased expression of GBP1P1 mRNA] (PMID 35811015)
- [S-(1,2-dichlorovinyl)cysteine co-treated with Lipopolysaccharides] results in increased expression of GBP2 mRNA (PMID 35811015)
- S-(1,2-dichlorovinyl)cysteine inhibits the reaction [Lipopolysaccharides results in increased expression of GBP2 mRNA] (PMID 35811015)
- S-(1,2-dichlorovinyl)cysteine inhibits the reaction [Lipopolysaccharides results in increased expression of GBP4 mRNA] (PMID 35811015)
- [S-(1,2-dichlorovinyl)cysteine affects the susceptibility to Lipopolysaccharides] which results in increased expression of GBP5 mRNA (PMID 35811015)
- [S-(1,2-dichlorovinyl)cysteine co-treated with Lipopolysaccharides] results in increased expression of GBP5 mRNA (PMID 35811015)
- [S-(1,2-dichlorovinyl)cysteine affects the susceptibility to Lipopolysaccharides] which results in increased expression of GBP6 mRNA (PMID 35811015)
- [S-(1,2-dichlorovinyl)cysteine co-treated with Lipopolysaccharides] results in increased expression of GBP6 mRNA (PMID 35811015)
- S-(1,2-dichlorovinyl)cysteine inhibits the reaction [Lipopolysaccharides results in increased expression of GBP7 mRNA] (PMID 35811015)
- S-(1,2-dichlorovinyl)cysteine inhibits the reaction [Lipopolysaccharides results in increased expression of GBX1 mRNA] (PMID 35811015)
- [S-(1,2-dichlorovinyl)cysteine co-treated with Lipopolysaccharides] results in increased expression of GC mRNA (PMID 35811015)
- [S-(1,2-dichlorovinyl)cysteine affects the susceptibility to Lipopolysaccharides] which results in increased expression of GCGR mRNA (PMID 35811015)
- [S-(1,2-dichlorovinyl)cysteine affects the susceptibility to Lipopolysaccharides] which results in increased expression of GCH1 mRNA (PMID 35811015)
- [S-(1,2-dichlorovinyl)cysteine co-treated with Lipopolysaccharides] results in increased expression of GCKR mRNA (PMID 35811015)
- S-(1,2-dichlorovinyl)cysteine promotes the reaction [Lipopolysaccharides results in increased expression of GCKR mRNA] (PMID 35811015)
- [S-(1,2-dichlorovinyl)cysteine affects the susceptibility to Lipopolysaccharides] which results in increased expression of GCLM mRNA (PMID 35811015)
- [S-(1,2-dichlorovinyl)cysteine co-treated with Lipopolysaccharides] results in increased expression of GCLM mRNA (PMID 35811015)
- [S-(1,2-dichlorovinyl)cysteine affects the susceptibility to Lipopolysaccharides] which results in increased expression of GCNT1 mRNA (PMID 35811015)
- [S-(1,2-dichlorovinyl)cysteine co-treated with Lipopolysaccharides] results in decreased expression of GCNT1 mRNA (PMID 35811015)
- [S-(1,2-dichlorovinyl)cysteine affects the susceptibility to Lipopolysaccharides] which results in increased expression of GCNT3 mRNA (PMID 35811015)
- [S-(1,2-dichlorovinyl)cysteine affects the susceptibility to Lipopolysaccharides] which results in increased expression of GCNT4 mRNA (PMID 35811015)
- [S-(1,2-dichlorovinyl)cysteine co-treated with Lipopolysaccharides] results in increased expression of GCNT4 mRNA (PMID 35811015)
- [S-(1,2-dichlorovinyl)cysteine affects the susceptibility to Lipopolysaccharides] which results in increased expression of GCOM1 mRNA (PMID 35811015)
- [S-(1,2-dichlorovinyl)cysteine co-treated with Lipopolysaccharides] results in decreased expression of GCOM1 mRNA (PMID 35811015)
- [S-(1,2-dichlorovinyl)cysteine affects the susceptibility to Lipopolysaccharides] which results in increased expression of GDA mRNA (PMID 35811015)
- [S-(1,2-dichlorovinyl)cysteine co-treated with Lipopolysaccharides] results in decreased expression of GDA mRNA (PMID 35811015)
- [NAT10 protein affects the susceptibility to Lipopolysaccharides] which affects the expression of GDF15 mRNA (PMID 35877022)
- [S-(1,2-dichlorovinyl)cysteine co-treated with Lipopolysaccharides] results in decreased expression of GDF15 mRNA (PMID 35811015)
- Triclosan inhibits the reaction [Lipopolysaccharides results in increased expression of GDF2 mRNA] (PMID 20507366)
- Triclosan inhibits the reaction [Lipopolysaccharides results in increased expression of GDF3 mRNA] (PMID 20507366)
- Triclosan inhibits the reaction [Lipopolysaccharides results in increased expression of GDF5 mRNA] (PMID 20507366)
- Triclosan inhibits the reaction [Lipopolysaccharides results in increased expression of GDF9 mRNA] (PMID 20507366)
- [S-(1,2-dichlorovinyl)cysteine affects the susceptibility to Lipopolysaccharides] which results in increased expression of GDNF mRNA (PMID 35811015)
- S-(1,2-dichlorovinyl)cysteine inhibits the reaction [Lipopolysaccharides results in decreased expression of GDNF-AS1 mRNA] (PMID 35811015)
- [S-(1,2-dichlorovinyl)cysteine affects the susceptibility to Lipopolysaccharides] which results in increased expression of GDPD1 mRNA (PMID 35811015)
- [S-(1,2-dichlorovinyl)cysteine co-treated with Lipopolysaccharides] results in decreased expression of GDPD1 mRNA (PMID 35811015)
- [S-(1,2-dichlorovinyl)cysteine affects the susceptibility to Lipopolysaccharides] which results in increased expression of GDPGP1 mRNA (PMID 35811015)
- [S-(1,2-dichlorovinyl)cysteine co-treated with Lipopolysaccharides] results in increased expression of GFPT2 mRNA (PMID 35811015)
- S-(1,2-dichlorovinyl)cysteine inhibits the reaction [Lipopolysaccharides results in increased expression of GFPT2 mRNA] (PMID 35811015)
- [S-(1,2-dichlorovinyl)cysteine co-treated with Lipopolysaccharides] results in decreased expression of GFRA2 mRNA (PMID 35811015)
- [S-(1,2-dichlorovinyl)cysteine co-treated with Lipopolysaccharides] results in decreased expression of GGN mRNA (PMID 35811015)
- [S-(1,2-dichlorovinyl)cysteine co-treated with Lipopolysaccharides] results in increased expression of GGTA2P mRNA (PMID 35811015)
- [S-(1,2-dichlorovinyl)cysteine affects the susceptibility to Lipopolysaccharides] which results in increased expression of GHET1 mRNA (PMID 35811015)
- [S-(1,2-dichlorovinyl)cysteine affects the susceptibility to Lipopolysaccharides] which results in increased expression of GIHCG mRNA (PMID 35811015)
- [S-(1,2-dichlorovinyl)cysteine co-treated with Lipopolysaccharides] results in decreased expression of GIMAP4 mRNA (PMID 35811015)
- S-(1,2-dichlorovinyl)cysteine promotes the reaction [Lipopolysaccharides results in decreased expression of GIMAP4 mRNA] (PMID 35811015)
- S-(1,2-dichlorovinyl)cysteine inhibits the reaction [Lipopolysaccharides results in increased expression of GIMAP5 mRNA] (PMID 35811015)
- [S-(1,2-dichlorovinyl)cysteine affects the susceptibility to Lipopolysaccharides] which results in increased expression of GIMAP6 mRNA (PMID 35811015)
- [S-(1,2-dichlorovinyl)cysteine co-treated with Lipopolysaccharides] results in decreased expression of GIMAP6 mRNA (PMID 35811015)
- S-(1,2-dichlorovinyl)cysteine inhibits the reaction [Lipopolysaccharides results in increased expression of GIMAP8 mRNA] (PMID 35811015)
- [S-(1,2-dichlorovinyl)cysteine affects the susceptibility to Lipopolysaccharides] which results in increased expression of GIPC2 mRNA (PMID 35811015)
- [S-(1,2-dichlorovinyl)cysteine co-treated with Lipopolysaccharides] results in increased expression of GIPC2 mRNA (PMID 35811015)
- [S-(1,2-dichlorovinyl)cysteine co-treated with Lipopolysaccharides] results in decreased expression of GIPC3 mRNA (PMID 35811015)
- [S-(1,2-dichlorovinyl)cysteine co-treated with Lipopolysaccharides] results in decreased expression of GJA1 mRNA (PMID 35811015)
- S-(1,2-dichlorovinyl)cysteine inhibits the reaction [Lipopolysaccharides results in increased expression of GJB2 mRNA] (PMID 35811015)
- [S-(1,2-dichlorovinyl)cysteine affects the susceptibility to Lipopolysaccharides] which results in increased expression of GKN2 mRNA (PMID 35811015)
- [S-(1,2-dichlorovinyl)cysteine co-treated with Lipopolysaccharides] results in increased expression of GKN3P mRNA (PMID 35811015)
- [S-(1,2-dichlorovinyl)cysteine affects the susceptibility to Lipopolysaccharides] which results in increased expression of GLDN mRNA (PMID 35811015)
- [S-(1,2-dichlorovinyl)cysteine co-treated with Lipopolysaccharides] results in decreased expression of GLDN mRNA (PMID 35811015)
- Resveratrol inhibits the reaction [Lipopolysaccharides results in increased expression of GLI1 protein] (PMID 25069516)
- [S-(1,2-dichlorovinyl)cysteine affects the susceptibility to Lipopolysaccharides] which results in increased expression of GLIPR1L2 mRNA (PMID 35811015)
- [S-(1,2-dichlorovinyl)cysteine co-treated with Lipopolysaccharides] results in increased expression of GLIPR1L2 mRNA (PMID 35811015)
- [S-(1,2-dichlorovinyl)cysteine co-treated with Lipopolysaccharides] results in increased expression of GLIS3-AS1 mRNA (PMID 35811015)
- [NAT10 protein affects the susceptibility to Lipopolysaccharides] which affects the expression of GLO1 mRNA (PMID 35877022)
- [Lipopolysaccharides co-treated with Resveratrol] results in increased expression of GLS2 mRNA (PMID 26667767)
- [S-(1,2-dichlorovinyl)cysteine affects the susceptibility to Lipopolysaccharides] which results in increased expression of GLT1D1 mRNA (PMID 35811015)
- [S-(1,2-dichlorovinyl)cysteine affects the susceptibility to Lipopolysaccharides] which results in increased expression of GMPR mRNA (PMID 35811015)
- [S-(1,2-dichlorovinyl)cysteine affects the susceptibility to Lipopolysaccharides] which results in increased expression of GNAL mRNA (PMID 35811015)
- [S-(1,2-dichlorovinyl)cysteine co-treated with Lipopolysaccharides] results in increased expression of GNAL mRNA (PMID 35811015)
- [NAT10 protein affects the susceptibility to Lipopolysaccharides] which affects the expression of GNAS mRNA (PMID 35877022)
- [S-(1,2-dichlorovinyl)cysteine co-treated with Lipopolysaccharides] results in decreased expression of GNAZ mRNA (PMID 35811015)
- S-(1,2-dichlorovinyl)cysteine inhibits the reaction [Lipopolysaccharides results in increased expression of GNG4 mRNA] (PMID 35811015)
- [S-(1,2-dichlorovinyl)cysteine affects the susceptibility to Lipopolysaccharides] which results in increased expression of GNGT1 mRNA (PMID 35811015)
- [S-(1,2-dichlorovinyl)cysteine co-treated with Lipopolysaccharides] results in increased expression of GNGT1 mRNA (PMID 35811015)
- [S-(1,2-dichlorovinyl)cysteine affects the susceptibility to Lipopolysaccharides] which results in increased expression of GNL3LP1 mRNA (PMID 35811015)
- Lipopolysaccharides promotes the reaction [Propofol results in increased expression of GNRH1 mRNA] (PMID 35953652)
- [S-(1,2-dichlorovinyl)cysteine co-treated with Lipopolysaccharides] results in increased expression of GOLGA2P11 mRNA (PMID 35811015)
- [S-(1,2-dichlorovinyl)cysteine co-treated with Lipopolysaccharides] results in decreased expression of GOLGA7B mRNA (PMID 35811015)
- S-(1,2-dichlorovinyl)cysteine inhibits the reaction [Lipopolysaccharides results in decreased expression of GOLGA8O mRNA] (PMID 35811015)
- [S-(1,2-dichlorovinyl)cysteine affects the susceptibility to Lipopolysaccharides] which results in increased expression of GP1BA mRNA (PMID 35811015)
- [S-(1,2-dichlorovinyl)cysteine co-treated with Lipopolysaccharides] results in increased expression of GP1BA mRNA (PMID 35811015)
